Pathway: pentose and glucuronate interconversion
Organism: Bacillus subtilis (strain 168)

Class: Carbohydrate metabolism

Member: Altronate dehydratase, gene uxaA (BSU12390), UniProt O34673, EC 4.2.1.7
  D-altronate = 2-dehydro-3-deoxy-D-gluconate + H2O [RHEA:15957]
  Cofactors: Fe(2+), Mn(2+)
Member: Altronate oxidoreductase, gene uxaB (BSU12380), UniProt O34354, EC 1.1.1.58
  D-altronate + NAD(+) = keto-D-tagaturonate + NADH + H(+) [RHEA:17813]
  Evidence for the pathway: by sequence model
Member: Uronate isomerase, gene uxaC (BSU12300), UniProt O34808, EC 5.3.1.12
  D-glucuronate = D-fructuronate [RHEA:13049]
  aldehydo-D-galacturonate = keto-D-tagaturonate [RHEA:27702]
Member: Mannonate dehydratase, gene uxuA (BSU12340), UniProt O34346, EC 4.2.1.8
  D-mannonate = 2-dehydro-3-deoxy-D-gluconate + H2O [RHEA:20097]
  Cofactors: Fe(2+), Mn(2+)
